Category: Src family tyrosine kinases
Organism: Homo sapiens
Source: HGNC, mainclass

Members (9):
- BLK, FGR, FRK, FYN, HCK, LCK, LYN, SRC, YES1